Pathway figure: Quantitative regulation by the TCF/Beta-catenin asymmetry pathway
Paper: Combinatorial decoding of the invariant C. elegans embryonic lineage in space and time. Amanda L. Zacharias, et al. Genesis. ;54(4):182-197. PMC4840027, F2
Possible Homo sapiens genes, matched automatically to the figure's text: POP1, SYS1, TF, POR

Caption: Model for quantitative regulation by the TCF/β-catenin asymmetry pathway. A) SYS-1β-catenin levels are higher in posterior cells where it complexes with low levels of POP-1/TCF to activate TFs that can partner with POP-1/SYS-1 in later cells to regulate new targets. Quantitative differences in POP-1 and SYS-1 levels due to memory of signaling states from previous mitoses further influences target selection. B) Proposed model explaining the three categories of TCF targets: targets that require TCF for repression and activation have intermediate activity provided by additional “context TFs,” targets that require TCF only for activation have low levels of context TF activity, and targets that require TCF only for repression have high levels of context TF activity.
